N'-(1-(2-(4-(4,4,5,5-tetramethyl-1,3,2-dioxaborolan-2-yl)benzyloxy)phenyl)ethylidene)isonicotinohydrazide
Rattus norvegicus, Comparative Toxicogenomics Database, MeSH C577566

Effects on cell and tissue processes:
- [N'-(1-(2-(4-(4,4,5,5-tetramethyl-1,3,2-dioxaborolan-2-yl)benzyloxy)phenyl)ethylidene)isonicotinohydrazide co-treated with Adrenochrome] results in increased detoxification of iron ion, in Myoblasts, Cardiac, Cell Line (PMID 27744045)
- [N'-(1-(2-(4-(4,4,5,5-tetramethyl-1,3,2-dioxaborolan-2-yl)benzyloxy)phenyl)ethylidene)isonicotinohydrazide co-treated with Isoproterenol metabolite] results in increased detoxification of iron ion, in Myoblasts, Cardiac, Cell Line (PMID 27744045)
- N'-(1-(2-(4-(4,4,5,5-tetramethyl-1,3,2-dioxaborolan-2-yl)benzyloxy)phenyl)ethylidene)isonicotinohydrazide metabolite results in increased detoxification of iron ion, in Myoblasts, Cardiac, Cell Line (PMID 27744045)
- N'-(1-(2-(4-(4,4,5,5-tetramethyl-1,3,2-dioxaborolan-2-yl)benzyloxy)phenyl)ethylidene)isonicotinohydrazide inhibits the reaction [Adrenochrome affects glutathione metabolic process], in Myoblasts, Cardiac, Cell Line (PMID 27744045)
- N'-(1-(2-(4-(4,4,5,5-tetramethyl-1,3,2-dioxaborolan-2-yl)benzyloxy)phenyl)ethylidene)isonicotinohydrazide inhibits the reaction [[Adrenochrome affects glutathione metabolic process] which results in increased abundance of Glutathione Disulfide], in Myoblasts, Cardiac, Cell Line (PMID 27744045)
- N'-(1-(2-(4-(4,4,5,5-tetramethyl-1,3,2-dioxaborolan-2-yl)benzyloxy)phenyl)ethylidene)isonicotinohydrazide metabolite inhibits the reaction [Adrenochrome affects glutathione metabolic process], in Myoblasts, Cardiac, Cell Line (PMID 27744045)
- N'-(1-(2-(4-(4,4,5,5-tetramethyl-1,3,2-dioxaborolan-2-yl)benzyloxy)phenyl)ethylidene)isonicotinohydrazide metabolite inhibits the reaction [[Adrenochrome affects glutathione metabolic process] which results in increased abundance of Glutathione Disulfide], in Myoblasts, Cardiac, Cell Line (PMID 27744045)
- N'-(1-(2-(4-(4,4,5,5-tetramethyl-1,3,2-dioxaborolan-2-yl)benzyloxy)phenyl)ethylidene)isonicotinohydrazide inhibits the reaction [Adrenochrome results in increased positive regulation of cell death], in Myoblasts, Cardiac, Cell Line (PMID 27744045)
- N'-(1-(2-(4-(4,4,5,5-tetramethyl-1,3,2-dioxaborolan-2-yl)benzyloxy)phenyl)ethylidene)isonicotinohydrazide inhibits the reaction [Adrenochrome results in increased positive regulation of cell death], in Myocytes, Cardiac, Cells, Cultured (PMID 27744045)
- N'-(1-(2-(4-(4,4,5,5-tetramethyl-1,3,2-dioxaborolan-2-yl)benzyloxy)phenyl)ethylidene)isonicotinohydrazide inhibits the reaction [Epinephrine results in increased positive regulation of cell death], in Myoblasts, Cardiac, Cell Line (PMID 27744045)
- N'-(1-(2-(4-(4,4,5,5-tetramethyl-1,3,2-dioxaborolan-2-yl)benzyloxy)phenyl)ethylidene)isonicotinohydrazide inhibits the reaction [Isoproterenol metabolite results in increased positive regulation of cell death], in Myoblasts, Cardiac, Cell Line (PMID 27744045)
- N'-(1-(2-(4-(4,4,5,5-tetramethyl-1,3,2-dioxaborolan-2-yl)benzyloxy)phenyl)ethylidene)isonicotinohydrazide inhibits the reaction [Isoproterenol results in increased positive regulation of cell death], in Myoblasts, Cardiac, Cell Line (PMID 27744045)
- N'-(1-(2-(4-(4,4,5,5-tetramethyl-1,3,2-dioxaborolan-2-yl)benzyloxy)phenyl)ethylidene)isonicotinohydrazide metabolite inhibits the reaction [Adrenochrome results in increased positive regulation of cell death], in Myoblasts, Cardiac, Cell Line (PMID 27744045)
- N'-(1-(2-(4-(4,4,5,5-tetramethyl-1,3,2-dioxaborolan-2-yl)benzyloxy)phenyl)ethylidene)isonicotinohydrazide metabolite inhibits the reaction [Adrenochrome results in increased positive regulation of cell death], in Myocytes, Cardiac, Cells, Cultured (PMID 27744045)
- N'-(1-(2-(4-(4,4,5,5-tetramethyl-1,3,2-dioxaborolan-2-yl)benzyloxy)phenyl)ethylidene)isonicotinohydrazide metabolite inhibits the reaction [Epinephrine results in increased positive regulation of cell death], in Myoblasts, Cardiac, Cell Line (PMID 27744045)
- N'-(1-(2-(4-(4,4,5,5-tetramethyl-1,3,2-dioxaborolan-2-yl)benzyloxy)phenyl)ethylidene)isonicotinohydrazide metabolite inhibits the reaction [Isoproterenol metabolite results in increased positive regulation of cell death], in Myoblasts, Cardiac, Cell Line (PMID 27744045)
- N'-(1-(2-(4-(4,4,5,5-tetramethyl-1,3,2-dioxaborolan-2-yl)benzyloxy)phenyl)ethylidene)isonicotinohydrazide metabolite inhibits the reaction [Isoproterenol results in increased positive regulation of cell death], in Myoblasts, Cardiac, Cell Line (PMID 27744045)
- N'-(1-(2-(4-(4,4,5,5-tetramethyl-1,3,2-dioxaborolan-2-yl)benzyloxy)phenyl)ethylidene)isonicotinohydrazide metabolite results in increased positive regulation of cell death, in Myoblasts, Cardiac, Cell Line (PMID 27744045)
- N'-(1-(2-(4-(4,4,5,5-tetramethyl-1,3,2-dioxaborolan-2-yl)benzyloxy)phenyl)ethylidene)isonicotinohydrazide metabolite results in increased positive regulation of cell death, in Myocytes, Cardiac, Cells, Cultured (PMID 27744045)
- N'-(1-(2-(4-(4,4,5,5-tetramethyl-1,3,2-dioxaborolan-2-yl)benzyloxy)phenyl)ethylidene)isonicotinohydrazide results in increased positive regulation of cell death, in Myoblasts, Cardiac, Cell Line (PMID 27744045)
- N'-(1-(2-(4-(4,4,5,5-tetramethyl-1,3,2-dioxaborolan-2-yl)benzyloxy)phenyl)ethylidene)isonicotinohydrazide results in increased positive regulation of cell death, in Myocytes, Cardiac, Cells, Cultured (PMID 27744045)
- N'-(1-(2-(4-(4,4,5,5-tetramethyl-1,3,2-dioxaborolan-2-yl)benzyloxy)phenyl)ethylidene)isonicotinohydrazide inhibits the reaction [Adrenochrome results in increased positive regulation of reactive oxygen species biosynthetic process], in Myoblasts, Cardiac, Cell Line (PMID 27744045)
- N'-(1-(2-(4-(4,4,5,5-tetramethyl-1,3,2-dioxaborolan-2-yl)benzyloxy)phenyl)ethylidene)isonicotinohydrazide inhibits the reaction [Isoproterenol metabolite results in increased positive regulation of reactive oxygen species biosynthetic process], in Myoblasts, Cardiac, Cell Line (PMID 27744045)
- N'-(1-(2-(4-(4,4,5,5-tetramethyl-1,3,2-dioxaborolan-2-yl)benzyloxy)phenyl)ethylidene)isonicotinohydrazide metabolite inhibits the reaction [Adrenochrome results in increased positive regulation of reactive oxygen species biosynthetic process], in Myoblasts, Cardiac, Cell Line (PMID 27744045)
- N'-(1-(2-(4-(4,4,5,5-tetramethyl-1,3,2-dioxaborolan-2-yl)benzyloxy)phenyl)ethylidene)isonicotinohydrazide metabolite inhibits the reaction [Isoproterenol metabolite results in increased positive regulation of reactive oxygen species biosynthetic process], in Myoblasts, Cardiac, Cell Line (PMID 27744045)
- [Adrenochrome results in increased xenobiotic metabolic process] which results in increased metabolism of N'-(1-(2-(4-(4,4,5,5-tetramethyl-1,3,2-dioxaborolan-2-yl)benzyloxy)phenyl)ethylidene)isonicotinohydrazide, in Myoblasts, Cardiac, Cell Line (PMID 27744045)
- [[Adrenochrome results in increased xenobiotic metabolic process] which results in increased metabolism of N'-(1-(2-(4-(4,4,5,5-tetramethyl-1,3,2-dioxaborolan-2-yl)benzyloxy)phenyl)ethylidene)isonicotinohydrazide] which results in increased chemical synthesis of Iron Chelating Agents, in Myoblasts, Cardiac, Cell Line (PMID 27744045)
- [Epinephrine results in increased xenobiotic metabolic process] which results in increased metabolism of N'-(1-(2-(4-(4,4,5,5-tetramethyl-1,3,2-dioxaborolan-2-yl)benzyloxy)phenyl)ethylidene)isonicotinohydrazide, in Myoblasts, Cardiac, Cell Line (PMID 27744045)
- [[Epinephrine results in increased xenobiotic metabolic process] which results in increased metabolism of N'-(1-(2-(4-(4,4,5,5-tetramethyl-1,3,2-dioxaborolan-2-yl)benzyloxy)phenyl)ethylidene)isonicotinohydrazide] which results in increased chemical synthesis of Iron Chelating Agents, in Myoblasts, Cardiac, Cell Line (PMID 27744045)
